Pathway figure: TCDD-induced CTLA-4 on AhR-Treg activating the tolerogenic IDO pathway and suppressing the acute GVH response
Paper: Suppression of Acute Graft-Versus-Host Response by TCDD Is Independent of the CTLA-4-IFN-γ-IDO pathway. Diana Rohlman, et al. Toxicol Sci. 2013 Sep;135(1):81-90. PMC3748765, F1
Automatic matches of the figure's words to Homo sapiens gene names (unchecked): CD4, IFNG, STAT1, CD80, CD86, AHR

Caption: Depiction of TCDD-induced CTLA-4 on AhR-Treg activating the tolerogenic IDO pathway and suppressing the acute GVH response. AhR is activated by TCDD in donor CD4+ T cells (1). CTLA-4 is upregulated in an AhR-dependent manner in donor CD4+ T cells and ligates CD80/86 on host DCs (2). The activated DCs produce IFN-γ (3). IFN-γ feeds back in an autocrine manner through the IFN-γ receptor (IFN-γR) (4). IFN-γ signaling through the IFN-γR phosphorylates STAT1 (5). Phosphorylated STAT1 directly induces IDO (6), which catalyzes the rate-limiting step of l-tryptophan metabolism to l-kynurenine, depleting local tryptophan levels (7). Lack of tryptophan suppresses the development of effector CTL (8).
